MNXR130368: putrescine carbamoyltransferase

Reaction: carbamoyl phosphate (MNXM138) + cadaverine (MNXM943) = H(+) (MNXM1) + N-carbamoylcadaverine (MNXM63702) + phosphate (MNXM9)
Mass and charge balanced.
Compounds:
- carbamoyl phosphate (MNXM138; chebi:58228), CH2NO5P, charge -2, SMILES [H]N([H])C(=O)OP(=O)([O-])[O-]
- cadaverine (MNXM943; chebi:58384), C5H16N2, charge 2, SMILES [NH3+]CCCCC[NH3+]
- H(+) (MNXM1; mnx:PROTON), H, charge 1, SMILES [H+]
- N-carbamoylcadaverine (MNXM63702; metacycM:N-CARBAMOYLCADAVERINE), C6H16N3O, charge 1, SMILES NC(=O)NCCCCC[NH3+]
- phosphate (MNXM9; chebi:43474), HO4P, charge -2, SMILES [H]OP(=O)([O-])[O-]
EC numbers: 2.1.3.6 (putrescine carbamoyltransferase)

The same reaction in each source database:
- SABIO-RK 11270: Carbamoyl phosphate + Cadaverine = Phosphate + N-Carbamoylcadaverine
